Regulon: Csal_3199 regulon
Species: Marinobacter sp. ELB17
Database: RegPrecise 3
Biological process: Glycolate utilization; Lactate utilization
Regulator family: GntR/Others
Regulator locus tag: MELB17_21620
Regulog: Csal_3199 - Oceanospirillales/Alteromonadales
Regulator type: Transcription factor
Size: 6 genes in 2 operons
Method: comparative genomics reconstruction; positions are relative to the first gene's start codon

Regulated operons:
- tctC-tctB-tctA-Csal_3188-Csal_3187. Sites: ATTATGAATTCATATT at -195 (score 4.3); GTTTTGCTTGCAAATA at -42 (score 4.3). Genes: tctC (MELB17_21610): Tricarboxylate transport protein TctC, periplasmic binding subunit; tctB (MELB17_21605): Tricarboxylate transport protein TctB, small permease component; tctA (MELB17_21600): Tricarboxylate transport membrane protein TctA, large permease component; Csal_3188 (MELB17_21595): Enoyl-CoA hydratase (EC 4.2.1.17); Csal_3187 (MELB17_21590): Formyl-CoA transferase/acyl-CoA transferase/carnitine dehydratase.
- Csal_3199. Site: ATTTTGAATTCTGAAT at -110 (score 4.5). Genes: Csal_3199 (MELB17_21620): Transcriptional regulator associated with tricarboxylic transport, GntR family.
